Pathway figure: Viral genes and the activation of apoptosis
Paper: Recent Progress in Studies of Arterivirus- and Coronavirus-Host Interactions. Yanxin Zhong, et al. Viruses. 2012 Jun;4(6):980-1010. PMC3397358, F1
Possible Homo sapiens genes, matched automatically to the figure's text: FAS, BID, EIF2A, RNASEL, BAX

Caption: Viral genes and the activation of apoptosis. Extrinsic signals from receptors (e.g., Fas ligand) culminate in the activation of caspase 8, which activates the effector caspase 3 while intrinsic signaling requires the participation of the mitochondria in releasing cytochrome c (shown as circles labeled “C”) to activate caspase 9 for the downstream activation of caspase 3. Key proteins in the intrinsic apoptosis signaling pathway are p53, both pro-apoptotic (e.g., Bax, Bak) and anti-apoptotic proteins (e.g., Bcl-2, Bcl-XL) from the Bcl-2 family. Viral genes (see yellow boxes), which act at multiple points along the different signaling pathways, target both the extrinsic and intrinsic apoptosis signaling pathways and enhances the pro-apoptotic effect brought upon by virus infection. Anti-apoptotic proteins (black oval) listed are key anti-apoptotic members from the Bcl-2 family of proteins. Other pathways triggered by coronavirus infections, such as ER stress and DNA damage response, activate apoptotic signaling pathways as well.
